Possible Homo sapiens genes, matched automatically to the figure's text: CDH1, LRP6, CTNNB1, APC, TEF, GSK3B

Caption: CagA mediates dysregulation of the Wnt/β-catenin signaling pathway. a. CagA competitively combines with E-cadherin and disrupts the E-cadherin/β-catenin complex formation, causing cytoplasmic and nuclear accumulation of β-catenin. b. H. pylori induces rapid phosphorylation and activation of LRP6. c. CagA induces GSK-3β inactivation via the PI3K/Akt signaling pathway. d. CagA binds GSK-3β directly and depletes GSK-3β activity, inhibiting the phosphorylation and proteasomal degradation of cytosolic β-catenin
Paper: Helicobacter pylori virulence factor CagA promotes tumorigenesis of gastric cancer via multiple signaling pathways. Xin Yong, et al. Cell Commun Signal. 2015;13:30. PMC4702319, F1
Pathway figure: CagA mediates dysregulation of the Wnt/Beta-catenin signaling pathway
